Ozone (part 19 of 46)
Homo sapiens, Comparative Toxicogenomics Database, MeSH D010126

- [Air Pollutants results in increased abundance of Ozone] which affects the expression of ISYNA1 mRNA (PMID 35430440)
- [Air Pollutants results in increased abundance of Ozone] which affects the expression of ITFG2 mRNA (PMID 35430440)
- [Acrolein co-treated with methacrylaldehyde co-treated with alpha-pinene co-treated with Ozone] results in increased expression of ITGA10 mRNA (PMID 32699268)
- [Acrolein co-treated with methacrylaldehyde co-treated with Ozone] results in increased expression of ITGA10 mRNA (PMID 32845096)
- [Air Pollutants results in increased abundance of [Acrolein co-treated with methacrylaldehyde co-treated with alpha-pinene co-treated with Ozone]] which results in increased expression of ITGA10 mRNA (PMID 32699268)
- [Volatile Organic Compounds co-treated with Ozone] results in increased expression of ITGA10 mRNA (PMID 32699268)
- [Aripiprazole co-treated with Ozone] results in increased expression of ITGA2 mRNA (PMID 31476115)
- [Acrolein co-treated with methacrylaldehyde co-treated with alpha-pinene co-treated with Ozone] results in decreased expression of ITGA3 mRNA (PMID 32699268)
- [Air Pollutants results in increased abundance of [Acrolein co-treated with methacrylaldehyde co-treated with alpha-pinene co-treated with Ozone]] which results in decreased expression of ITGA3 mRNA (PMID 32699268)
- [[Ozone results in increased oxidation of dimethylselenide] which results in increased expression of PICART1 mRNA] which results in decreased expression of ITGA3 mRNA (PMID 33656867)
- [Volatile Organic Compounds co-treated with Ozone] results in decreased expression of ITGA3 mRNA (PMID 32699268)
- [Aripiprazole co-treated with Ozone] results in increased expression of ITGA5 mRNA (PMID 31476115)
- [Acrolein co-treated with methacrylaldehyde co-treated with alpha-pinene co-treated with Ozone] results in increased oxidation of ITGA6 mRNA (PMID 32699268)
- [Air Pollutants results in increased abundance of [Acrolein co-treated with methacrylaldehyde co-treated with alpha-pinene co-treated with Ozone]] which results in increased oxidation of ITGA6 mRNA (PMID 32699268)
- [Volatile Organic Compounds co-treated with Ozone] results in increased oxidation of ITGA6 mRNA (PMID 32699268)
- [Air Pollutants results in increased abundance of Ozone] which affects the expression of ITGAD mRNA (PMID 35430440)
- [Acrolein co-treated with methacrylaldehyde co-treated with alpha-pinene co-treated with Ozone] results in decreased expression of and results in increased oxidation of ITGAV mRNA (PMID 32699268)
- [Air Pollutants results in increased abundance of [Acrolein co-treated with methacrylaldehyde co-treated with alpha-pinene co-treated with Ozone]] which results in decreased expression of and results in increased oxidation of ITGAV mRNA (PMID 32699268)
- [Volatile Organic Compounds co-treated with Ozone] results in decreased expression of and results in increased oxidation of ITGAV mRNA (PMID 32699268)
- [Air Pollutants results in increased abundance of Ozone] which affects the expression of ITGAX mRNA (PMID 35430440)
- [Acrolein co-treated with methacrylaldehyde co-treated with alpha-pinene co-treated with Ozone] results in increased oxidation of ITGB2 mRNA (PMID 32699268)
- [Air Pollutants results in increased abundance of [Acrolein co-treated with methacrylaldehyde co-treated with alpha-pinene co-treated with Ozone]] which results in increased oxidation of ITGB2 mRNA (PMID 32699268)
- [Volatile Organic Compounds co-treated with Ozone] results in increased oxidation of ITGB2 mRNA (PMID 32699268)
- [Acrolein co-treated with methacrylaldehyde co-treated with alpha-pinene co-treated with Ozone] results in increased oxidation of ITGB4 mRNA (PMID 32699268)
- [Air Pollutants results in increased abundance of [Acrolein co-treated with methacrylaldehyde co-treated with alpha-pinene co-treated with Ozone]] which results in increased oxidation of ITGB4 mRNA (PMID 32699268)
- [Volatile Organic Compounds co-treated with Ozone] results in increased oxidation of ITGB4 mRNA (PMID 32699268)
- [Acrolein co-treated with methacrylaldehyde co-treated with alpha-pinene co-treated with Ozone] results in increased oxidation of ITGB5 mRNA (PMID 32699268)
- [Air Pollutants results in increased abundance of [Acrolein co-treated with methacrylaldehyde co-treated with alpha-pinene co-treated with Ozone]] which results in increased oxidation of ITGB5 mRNA (PMID 32699268)
- [Volatile Organic Compounds co-treated with Ozone] results in increased oxidation of ITGB5 mRNA (PMID 32699268)
- [Acrolein co-treated with methacrylaldehyde co-treated with alpha-pinene co-treated with Ozone] results in decreased expression of ITGB8 mRNA (PMID 32699268)
- [Air Pollutants results in increased abundance of [Acrolein co-treated with methacrylaldehyde co-treated with alpha-pinene co-treated with Ozone]] which results in decreased expression of ITGB8 mRNA (PMID 32699268)
- [Volatile Organic Compounds co-treated with Ozone] results in decreased expression of ITGB8 mRNA (PMID 32699268)
- [Acrolein co-treated with methacrylaldehyde co-treated with Ozone] results in decreased expression of ITPA mRNA (PMID 32845096)
- [Acrolein co-treated with methacrylaldehyde co-treated with alpha-pinene co-treated with Ozone] results in decreased expression of ITPKB mRNA (PMID 32699268)
- [Air Pollutants results in increased abundance of [Acrolein co-treated with methacrylaldehyde co-treated with alpha-pinene co-treated with Ozone]] which results in decreased expression of ITPKB mRNA (PMID 32699268)
- [Volatile Organic Compounds co-treated with Ozone] results in decreased expression of ITPKB mRNA (PMID 32699268)
- [Air Pollutants results in increased abundance of Ozone] which affects the expression of ITPKC mRNA (PMID 35430440)
- [Acrolein co-treated with methacrylaldehyde co-treated with Ozone] results in increased expression of ITPR1 mRNA (PMID 32845096)
- [Acrolein co-treated with methacrylaldehyde co-treated with alpha-pinene co-treated with Ozone] results in decreased expression of ITPRIP mRNA (PMID 32699268)
- [Air Pollutants results in increased abundance of [Acrolein co-treated with methacrylaldehyde co-treated with alpha-pinene co-treated with Ozone]] which results in decreased expression of ITPRIP mRNA (PMID 32699268)
- [Air Pollutants results in increased abundance of Ozone] which affects the expression of ITPRIP mRNA (PMID 35430440)
- [Volatile Organic Compounds co-treated with Ozone] results in decreased expression of ITPRIP mRNA (PMID 32699268)
- [Acrolein co-treated with methacrylaldehyde co-treated with alpha-pinene co-treated with Ozone] results in decreased expression of ITPRIPL2 mRNA (PMID 32699268)
- [Air Pollutants results in increased abundance of [Acrolein co-treated with methacrylaldehyde co-treated with alpha-pinene co-treated with Ozone]] which results in decreased expression of ITPRIPL2 mRNA (PMID 32699268)
- [Volatile Organic Compounds co-treated with Ozone] results in decreased expression of ITPRIPL2 mRNA (PMID 32699268)
- [Air Pollutants results in increased abundance of Ozone] which affects the expression of IWS1 mRNA (PMID 35430440)
- [Acrolein co-treated with methacrylaldehyde co-treated with alpha-pinene co-treated with Ozone] results in decreased expression of JAG1 mRNA (PMID 32699268)
- [Air Pollutants results in increased abundance of [Acrolein co-treated with methacrylaldehyde co-treated with alpha-pinene co-treated with Ozone]] which results in decreased expression of JAG1 mRNA (PMID 32699268)
- [Volatile Organic Compounds co-treated with Ozone] results in decreased expression of JAG1 mRNA (PMID 32699268)
- [Air Pollutants results in increased abundance of Ozone] which affects the expression of JAML mRNA (PMID 35430440)
- [Air Pollutants results in increased abundance of Ozone] which affects the expression of JDP2 mRNA (PMID 35430440)
- [Acrolein co-treated with methacrylaldehyde co-treated with alpha-pinene co-treated with Ozone] results in increased oxidation of JMJD6 mRNA (PMID 32699268)
- [Acrolein co-treated with methacrylaldehyde co-treated with Ozone] results in increased oxidation of JMJD6 mRNA (PMID 32845096)
- [Air Pollutants results in increased abundance of [Acrolein co-treated with methacrylaldehyde co-treated with alpha-pinene co-treated with Ozone]] which results in increased oxidation of JMJD6 mRNA (PMID 32699268)
- [Volatile Organic Compounds co-treated with Ozone] results in increased oxidation of JMJD6 mRNA (PMID 32699268)
- [Acrolein co-treated with methacrylaldehyde co-treated with alpha-pinene co-treated with Ozone] results in increased oxidation of JRK mRNA (PMID 32699268)
- [Acrolein co-treated with methacrylaldehyde co-treated with Ozone] results in increased oxidation of JRK mRNA (PMID 32845096)
- [Air Pollutants results in increased abundance of [Acrolein co-treated with methacrylaldehyde co-treated with alpha-pinene co-treated with Ozone]] which results in increased oxidation of JRK mRNA (PMID 32699268)
- [Volatile Organic Compounds co-treated with Ozone] results in increased oxidation of JRK mRNA (PMID 32699268)
- [Acrolein co-treated with methacrylaldehyde co-treated with alpha-pinene co-treated with Ozone] results in decreased expression of JUN mRNA (PMID 32699268)
- [Air Pollutants results in increased abundance of [Acrolein co-treated with methacrylaldehyde co-treated with alpha-pinene co-treated with Ozone]] which results in decreased expression of JUN mRNA (PMID 32699268)
- [Air Pollutants results in increased abundance of Ozone] which affects the expression of JUN mRNA (PMID 35430440)
- [Volatile Organic Compounds co-treated with Ozone] results in decreased expression of JUN mRNA (PMID 32699268)
- [Air Pollutants results in increased abundance of Ozone] which affects the expression of JUNB mRNA (PMID 35430440)
- [Air Pollutants results in increased abundance of Ozone] which affects the expression of JUND mRNA (PMID 35430440)
- [Acrolein co-treated with methacrylaldehyde co-treated with alpha-pinene co-treated with Ozone] results in decreased expression of KANK2 mRNA (PMID 32699268)
- [Air Pollutants results in increased abundance of [Acrolein co-treated with methacrylaldehyde co-treated with alpha-pinene co-treated with Ozone]] which results in decreased expression of KANK2 mRNA (PMID 32699268)
- [Volatile Organic Compounds co-treated with Ozone] results in decreased expression of KANK2 mRNA (PMID 32699268)
- [Acrolein co-treated with methacrylaldehyde co-treated with alpha-pinene co-treated with Ozone] results in decreased expression of KANSL2 mRNA (PMID 32699268)
- [Air Pollutants results in increased abundance of [Acrolein co-treated with methacrylaldehyde co-treated with alpha-pinene co-treated with Ozone]] which results in decreased expression of KANSL2 mRNA (PMID 32699268)
- [Air Pollutants results in increased abundance of Ozone] which affects the expression of KANSL2 mRNA (PMID 35430440)
- [Volatile Organic Compounds co-treated with Ozone] results in decreased expression of KANSL2 mRNA (PMID 32699268)
- [Air Pollutants results in increased abundance of Ozone] which affects the expression of KARS1 mRNA (PMID 35430440)
- [Air Pollutants results in increased abundance of Ozone] which affects the expression of KAT2B mRNA (PMID 35430440)
- [Acrolein co-treated with methacrylaldehyde co-treated with alpha-pinene co-treated with Ozone] results in increased oxidation of KAT5 mRNA (PMID 32699268)
- [Air Pollutants results in increased abundance of [Acrolein co-treated with methacrylaldehyde co-treated with alpha-pinene co-treated with Ozone]] which results in increased oxidation of KAT5 mRNA (PMID 32699268)
- [Volatile Organic Compounds co-treated with Ozone] results in increased oxidation of KAT5 mRNA (PMID 32699268)
- [Acrolein co-treated with methacrylaldehyde co-treated with alpha-pinene co-treated with Ozone] results in decreased expression of and results in increased oxidation of KAT6A mRNA (PMID 32699268)
- [Air Pollutants results in increased abundance of [Acrolein co-treated with methacrylaldehyde co-treated with alpha-pinene co-treated with Ozone]] which results in decreased expression of and results in increased oxidation of KAT6A mRNA (PMID 32699268)
- [Volatile Organic Compounds co-treated with Ozone] results in decreased expression of and results in increased oxidation of KAT6A mRNA (PMID 32699268)
- [Acrolein co-treated with methacrylaldehyde co-treated with alpha-pinene co-treated with Ozone] results in decreased expression of KAT7 mRNA (PMID 32699268)
- [Air Pollutants results in increased abundance of [Acrolein co-treated with methacrylaldehyde co-treated with alpha-pinene co-treated with Ozone]] which results in decreased expression of KAT7 mRNA (PMID 32699268)
- [Volatile Organic Compounds co-treated with Ozone] results in decreased expression of KAT7 mRNA (PMID 32699268)
- [Air Pollutants results in increased abundance of Ozone] which affects the expression of KAT8 mRNA (PMID 35430440)
- [Acrolein co-treated with methacrylaldehyde co-treated with alpha-pinene co-treated with Ozone] results in decreased expression of KBTBD8 mRNA (PMID 32699268)
- [Air Pollutants results in increased abundance of [Acrolein co-treated with methacrylaldehyde co-treated with alpha-pinene co-treated with Ozone]] which results in decreased expression of KBTBD8 mRNA (PMID 32699268)
- [Volatile Organic Compounds co-treated with Ozone] results in decreased expression of KBTBD8 mRNA (PMID 32699268)
- [Air Pollutants results in increased abundance of Ozone] which affects the expression of KCNC4 mRNA (PMID 35430440)
- [Air Pollutants results in increased abundance of Ozone] which affects the expression of KCND1 mRNA (PMID 35430440)
- [Air Pollutants results in increased abundance of Ozone] which affects the expression of KCNIP2 mRNA (PMID 35430440)
- [Air Pollutants results in increased abundance of Ozone] which affects the expression of KCNJ15 mRNA (PMID 35430440)
- [Air Pollutants results in increased abundance of Ozone] which results in increased expression of KCNJ15 mRNA (PMID 26035830)
- [Air Pollutants results in increased abundance of Ozone] which affects the expression of KCNK7 mRNA (PMID 35430440)
- [Air Pollutants results in increased abundance of Ozone] which affects the expression of KCNQ1 mRNA (PMID 35430440)
- [Acrolein co-treated with methacrylaldehyde co-treated with alpha-pinene co-treated with Ozone] results in decreased expression of KCNQ1OT1 mRNA (PMID 32699268)
- [Air Pollutants results in increased abundance of [Acrolein co-treated with methacrylaldehyde co-treated with alpha-pinene co-treated with Ozone]] which results in decreased expression of KCNQ1OT1 mRNA (PMID 32699268)
- [Volatile Organic Compounds co-treated with Ozone] results in decreased expression of KCNQ1OT1 mRNA (PMID 32699268)
- [Acrolein co-treated with methacrylaldehyde co-treated with alpha-pinene co-treated with Ozone] results in increased oxidation of KCTD10 mRNA (PMID 32699268)
- [Air Pollutants results in increased abundance of [Acrolein co-treated with methacrylaldehyde co-treated with alpha-pinene co-treated with Ozone]] which results in increased oxidation of KCTD10 mRNA (PMID 32699268)
- [Volatile Organic Compounds co-treated with Ozone] results in increased oxidation of KCTD10 mRNA (PMID 32699268)
- [Acrolein co-treated with methacrylaldehyde co-treated with alpha-pinene co-treated with Ozone] results in increased oxidation of KCTD17 mRNA (PMID 32699268)
- [Air Pollutants results in increased abundance of [Acrolein co-treated with methacrylaldehyde co-treated with alpha-pinene co-treated with Ozone]] which results in increased oxidation of KCTD17 mRNA (PMID 32699268)
- [Volatile Organic Compounds co-treated with Ozone] results in increased oxidation of KCTD17 mRNA (PMID 32699268)
- [Acrolein co-treated with methacrylaldehyde co-treated with alpha-pinene co-treated with Ozone] results in increased expression of KCTD20 mRNA (PMID 32699268)
- [Air Pollutants results in increased abundance of [Acrolein co-treated with methacrylaldehyde co-treated with alpha-pinene co-treated with Ozone]] which results in increased expression of KCTD20 mRNA (PMID 32699268)
- [Volatile Organic Compounds co-treated with Ozone] results in increased expression of KCTD20 mRNA (PMID 32699268)
- [Acrolein co-treated with methacrylaldehyde co-treated with alpha-pinene co-treated with Ozone] results in increased oxidation of KCTD5 mRNA (PMID 32699268)
- [Air Pollutants results in increased abundance of [Acrolein co-treated with methacrylaldehyde co-treated with alpha-pinene co-treated with Ozone]] which results in increased oxidation of KCTD5 mRNA (PMID 32699268)
- [Volatile Organic Compounds co-treated with Ozone] results in increased oxidation of KCTD5 mRNA (PMID 32699268)
- [Air Pollutants results in increased abundance of Ozone] which affects the expression of KCTD7 mRNA (PMID 35430440)
- [Acrolein co-treated with methacrylaldehyde co-treated with alpha-pinene co-treated with Ozone] results in increased oxidation of KCTD9 mRNA (PMID 32699268)
- [Air Pollutants results in increased abundance of [Acrolein co-treated with methacrylaldehyde co-treated with alpha-pinene co-treated with Ozone]] which results in increased oxidation of KCTD9 mRNA (PMID 32699268)
- [Volatile Organic Compounds co-treated with Ozone] results in increased oxidation of KCTD9 mRNA (PMID 32699268)
- [Acrolein co-treated with methacrylaldehyde co-treated with alpha-pinene co-treated with Ozone] results in increased oxidation of KDELR1 mRNA (PMID 32699268)
- [Air Pollutants results in increased abundance of [Acrolein co-treated with methacrylaldehyde co-treated with alpha-pinene co-treated with Ozone]] which results in increased oxidation of KDELR1 mRNA (PMID 32699268)
- [Volatile Organic Compounds co-treated with Ozone] results in increased oxidation of KDELR1 mRNA (PMID 32699268)
- [Acrolein co-treated with methacrylaldehyde co-treated with alpha-pinene co-treated with Ozone] results in decreased expression of KDM2A mRNA (PMID 32699268)
- [Air Pollutants results in increased abundance of [Acrolein co-treated with methacrylaldehyde co-treated with alpha-pinene co-treated with Ozone]] which results in decreased expression of KDM2A mRNA (PMID 32699268)
- [Air Pollutants results in increased abundance of Ozone] which affects the expression of KDM2A mRNA (PMID 35430440)
- [Volatile Organic Compounds co-treated with Ozone] results in decreased expression of KDM2A mRNA (PMID 32699268)
- [Acrolein co-treated with methacrylaldehyde co-treated with Ozone] results in increased oxidation of KDM3A mRNA (PMID 32845096)
- [Air Pollutants results in increased abundance of Ozone] which affects the expression of KDM3A mRNA (PMID 35430440)
- [Air Pollutants results in increased abundance of Ozone] which affects the expression of KDM4B mRNA (PMID 35430440)
- [Acrolein co-treated with methacrylaldehyde co-treated with alpha-pinene co-treated with Ozone] results in increased oxidation of KDM4C mRNA (PMID 32699268)
- [Air Pollutants results in increased abundance of [Acrolein co-treated with methacrylaldehyde co-treated with alpha-pinene co-treated with Ozone]] which results in increased oxidation of KDM4C mRNA (PMID 32699268)
- [Volatile Organic Compounds co-treated with Ozone] results in increased oxidation of KDM4C mRNA (PMID 32699268)
- [Air Pollutants results in increased abundance of Ozone] which affects the expression of KDM5C mRNA (PMID 35430440)
- [Acrolein co-treated with methacrylaldehyde co-treated with alpha-pinene co-treated with Ozone] results in increased oxidation of KDM5D mRNA (PMID 32699268)
- [Air Pollutants results in increased abundance of [Acrolein co-treated with methacrylaldehyde co-treated with alpha-pinene co-treated with Ozone]] which results in increased oxidation of KDM5D mRNA (PMID 32699268)
- [Volatile Organic Compounds co-treated with Ozone] results in increased oxidation of KDM5D mRNA (PMID 32699268)
- [Air Pollutants results in increased abundance of Ozone] which affects the expression of KDM6B mRNA (PMID 35430440)
- [Air Pollutants results in increased abundance of Ozone] which affects the expression of KDM8 mRNA (PMID 35430440)
- [Ozone co-treated with Oxygen] inhibits the reaction [KEAP1 protein results in increased degradation of NFE2L2 protein] (PMID 29864481)
- [Ozone co-treated with Oxygen] results in increased expression of KEAP1 protein (PMID 26270818)
- [Acrolein co-treated with methacrylaldehyde co-treated with alpha-pinene co-treated with Ozone] results in increased oxidation of KHDC4 mRNA (PMID 32699268)
- [Air Pollutants results in increased abundance of [Acrolein co-treated with methacrylaldehyde co-treated with alpha-pinene co-treated with Ozone]] which results in increased oxidation of KHDC4 mRNA (PMID 32699268)
- [Volatile Organic Compounds co-treated with Ozone] results in increased oxidation of KHDC4 mRNA (PMID 32699268)
- [Acrolein co-treated with methacrylaldehyde co-treated with alpha-pinene co-treated with Ozone] results in increased oxidation of KHNYN mRNA (PMID 32699268)
- [Air Pollutants results in increased abundance of [Acrolein co-treated with methacrylaldehyde co-treated with alpha-pinene co-treated with Ozone]] which results in increased oxidation of KHNYN mRNA (PMID 32699268)
- [Volatile Organic Compounds co-treated with Ozone] results in increased oxidation of KHNYN mRNA (PMID 32699268)
- [Air Pollutants results in increased abundance of Ozone] which affects the expression of KIAA0319L mRNA (PMID 35430440)
- [Acrolein co-treated with methacrylaldehyde co-treated with alpha-pinene co-treated with Ozone] results in increased oxidation of KIAA0753 mRNA (PMID 32699268)
- [Air Pollutants results in increased abundance of [Acrolein co-treated with methacrylaldehyde co-treated with alpha-pinene co-treated with Ozone]] which results in increased oxidation of KIAA0753 mRNA (PMID 32699268)
- [Volatile Organic Compounds co-treated with Ozone] results in increased oxidation of KIAA0753 mRNA (PMID 32699268)
- [Acrolein co-treated with methacrylaldehyde co-treated with alpha-pinene co-treated with Ozone] results in increased oxidation of KIAA0930 mRNA (PMID 32699268)
- [Air Pollutants results in increased abundance of [Acrolein co-treated with methacrylaldehyde co-treated with alpha-pinene co-treated with Ozone]] which results in increased oxidation of KIAA0930 mRNA (PMID 32699268)
- [Volatile Organic Compounds co-treated with Ozone] results in increased oxidation of KIAA0930 mRNA (PMID 32699268)
- [Acrolein co-treated with methacrylaldehyde co-treated with alpha-pinene co-treated with Ozone] results in increased oxidation of KIAA1191 mRNA (PMID 32699268)
- [Air Pollutants results in increased abundance of [Acrolein co-treated with methacrylaldehyde co-treated with alpha-pinene co-treated with Ozone]] which results in increased oxidation of KIAA1191 mRNA (PMID 32699268)
- [Air Pollutants results in increased abundance of Ozone] which affects the expression of KIAA1191 mRNA (PMID 35430440)
- [Volatile Organic Compounds co-treated with Ozone] results in increased oxidation of KIAA1191 mRNA (PMID 32699268)
- [[Ozone results in increased oxidation of dimethylselenide] which results in increased expression of KIAA1614-AS1 mRNA] which results in increased expression of KIAA1614 mRNA (PMID 33656867)
- [Ozone results in increased oxidation of dimethylselenide] which results in increased expression of KIAA1614-AS1 mRNA (PMID 33656867)
- [Acrolein co-treated with methacrylaldehyde co-treated with alpha-pinene co-treated with Ozone] results in decreased expression of KIAA1671 mRNA (PMID 32699268)
- [Air Pollutants results in increased abundance of [Acrolein co-treated with methacrylaldehyde co-treated with alpha-pinene co-treated with Ozone]] which results in decreased expression of KIAA1671 mRNA (PMID 32699268)
- [Volatile Organic Compounds co-treated with Ozone] results in decreased expression of KIAA1671 mRNA (PMID 32699268)
- [Acrolein co-treated with methacrylaldehyde co-treated with alpha-pinene co-treated with Ozone] results in increased oxidation of KIAA2013 mRNA (PMID 32699268)
- [Air Pollutants results in increased abundance of [Acrolein co-treated with methacrylaldehyde co-treated with alpha-pinene co-treated with Ozone]] which results in increased oxidation of KIAA2013 mRNA (PMID 32699268)
- [Volatile Organic Compounds co-treated with Ozone] results in increased oxidation of KIAA2013 mRNA (PMID 32699268)
- [Acrolein co-treated with methacrylaldehyde co-treated with alpha-pinene co-treated with Ozone] results in increased oxidation of KIDINS220 mRNA (PMID 32699268)
- [Air Pollutants results in increased abundance of [Acrolein co-treated with methacrylaldehyde co-treated with alpha-pinene co-treated with Ozone]] which results in increased oxidation of KIDINS220 mRNA (PMID 32699268)
- [Volatile Organic Compounds co-treated with Ozone] results in increased oxidation of KIDINS220 mRNA (PMID 32699268)
- [Acrolein co-treated with methacrylaldehyde co-treated with alpha-pinene co-treated with Ozone] results in decreased expression of and results in increased oxidation of KIF13A mRNA (PMID 32699268)
- [Air Pollutants results in increased abundance of [Acrolein co-treated with methacrylaldehyde co-treated with alpha-pinene co-treated with Ozone]] which results in decreased expression of and results in increased oxidation of KIF13A mRNA (PMID 32699268)
- [Air Pollutants results in increased abundance of Ozone] which affects the expression of KIF13A mRNA (PMID 35430440)
- [Volatile Organic Compounds co-treated with Ozone] results in decreased expression of and results in increased oxidation of KIF13A mRNA (PMID 32699268)
- [Acrolein co-treated with methacrylaldehyde co-treated with alpha-pinene co-treated with Ozone] results in increased oxidation of KIF18B mRNA (PMID 32699268)
- [Acrolein co-treated with methacrylaldehyde co-treated with Ozone] results in increased oxidation of KIF18B mRNA (PMID 32845096)
- [Air Pollutants results in increased abundance of [Acrolein co-treated with methacrylaldehyde co-treated with alpha-pinene co-treated with Ozone]] which results in increased oxidation of KIF18B mRNA (PMID 32699268)
- [Volatile Organic Compounds co-treated with Ozone] results in increased oxidation of KIF18B mRNA (PMID 32699268)
- [Air Pollutants results in increased abundance of Ozone] which affects the expression of KIF1C mRNA (PMID 35430440)
- [Air Pollutants results in increased abundance of Ozone] which affects the expression of KIF21B mRNA (PMID 35430440)
- [Acrolein co-treated with methacrylaldehyde co-treated with alpha-pinene co-treated with Ozone] results in decreased expression of KIF23 mRNA (PMID 32699268)
- [Air Pollutants results in increased abundance of [Acrolein co-treated with methacrylaldehyde co-treated with alpha-pinene co-treated with Ozone]] which results in decreased expression of KIF23 mRNA (PMID 32699268)
- [Volatile Organic Compounds co-treated with Ozone] results in decreased expression of KIF23 mRNA (PMID 32699268)
- [Acrolein co-treated with methacrylaldehyde co-treated with Ozone] results in increased expression of KIF27 mRNA (PMID 32845096)
- [Acrolein co-treated with methacrylaldehyde co-treated with alpha-pinene co-treated with Ozone] results in increased oxidation of KIF2A mRNA (PMID 32699268)
- [Air Pollutants results in increased abundance of [Acrolein co-treated with methacrylaldehyde co-treated with alpha-pinene co-treated with Ozone]] which results in increased oxidation of KIF2A mRNA (PMID 32699268)
- [Volatile Organic Compounds co-treated with Ozone] results in increased oxidation of KIF2A mRNA (PMID 32699268)
- [Air Pollutants results in increased abundance of Ozone] which affects the expression of KIF9 mRNA (PMID 35430440)
- [Acrolein co-treated with methacrylaldehyde co-treated with alpha-pinene co-treated with Ozone] results in increased oxidation of KIFBP mRNA (PMID 32699268)
- [Air Pollutants results in increased abundance of [Acrolein co-treated with methacrylaldehyde co-treated with alpha-pinene co-treated with Ozone]] which results in increased oxidation of KIFBP mRNA (PMID 32699268)
- [Volatile Organic Compounds co-treated with Ozone] results in increased oxidation of KIFBP mRNA (PMID 32699268)
- [Acrolein co-treated with methacrylaldehyde co-treated with alpha-pinene co-treated with Ozone] results in increased oxidation of KIZ mRNA (PMID 32699268)
- [Air Pollutants results in increased abundance of [Acrolein co-treated with methacrylaldehyde co-treated with alpha-pinene co-treated with Ozone]] which results in increased oxidation of KIZ mRNA (PMID 32699268)
- [Volatile Organic Compounds co-treated with Ozone] results in increased oxidation of KIZ mRNA (PMID 32699268)
- [Acrolein co-treated with methacrylaldehyde co-treated with alpha-pinene co-treated with Ozone] results in increased oxidation of KLC1 mRNA (PMID 32699268)
- [Acrolein co-treated with methacrylaldehyde co-treated with Ozone] results in increased oxidation of KLC1 mRNA (PMID 32845096)
- [Air Pollutants results in increased abundance of [Acrolein co-treated with methacrylaldehyde co-treated with alpha-pinene co-treated with Ozone]] which results in increased oxidation of KLC1 mRNA (PMID 32699268)
- [Volatile Organic Compounds co-treated with Ozone] results in increased oxidation of KLC1 mRNA (PMID 32699268)
- [Air Pollutants results in increased abundance of Ozone] which affects the expression of KLC3 mRNA (PMID 35430440)
- [Acrolein co-treated with methacrylaldehyde co-treated with alpha-pinene co-treated with Ozone] results in increased oxidation of KLF16 mRNA (PMID 32699268)
- [Air Pollutants results in increased abundance of [Acrolein co-treated with methacrylaldehyde co-treated with alpha-pinene co-treated with Ozone]] which results in increased oxidation of KLF16 mRNA (PMID 32699268)
